LINC00294 (Homo sapiens): relations recorded in Comparative Toxicogenomics Database

LINC00294 is affected by N,N-diethyl-m-toluamide [PMID 28991164]; aflatoxin B1 [PMID 27153756]; butanal [PMID 26079696]; fipronil [PMID 28991164]; methylisothiazolinone [PMID 31629900]; perfluorononanoic acid [PMID 32588087]; temozolomide [PMID 31758290]; valproic acid [PMID 25979313].